Ortholog: intramembrane aspartyl peptidase
KEGG ortholog K28485
Symbol: psh1

[Functional classification]
  KEGG Orthology (KO) > Brite Hierarchies > Protein families: metabolism > Peptidases and inhibitors
  Peptidases and inhibitors > Aspartic peptidases > Family A22: presenilin family

[Cross-references]
  COG: COG3389
  TC: 1.A.54.2

[References]
  Dang S et al. Cleavage of amyloid precursor protein by an archaeal presenilin homologue PSH. Proc Natl Acad Sci U S A 112:3344-9 (2015) PMID:25733893
